Wnt/Beta-catenin signaling pathway
Regulation of Wnt/β-Catenin Signaling by Protein Kinases. Esther M. Verheyen, et al. Dev Dyn. ;239(1):34-44. PMC3173947, F1

Wnt/β-catenin signaling pathway. A: In the absence of Wnt ligand, cytoplasmic b-catenin is targeted for destruction by the Axin–scaffolded protein complex containing Axin, APC, GSK3, and CKI. Association of DNA-bound Tcf with Gro and other transcriptional corepressors inhibits Wnt target genes. B: Upon ligand binding, the destruction complex is inhibited and cytoplasmic β-catenin accumulates and enters the nucleus where it can activate gene expression through Tcf and CBP binding.
